Kinetic measurements of one enzymatic reaction
Pseudomonas sp.: Acting on peptide bonds (peptide hydrolases) (EC 3.4), ipuF (Q936S7). Source: Transformation of isopropylamine to L-alaninol by Pseudomonas sp. strain KIE171 involves N-glutamylated intermediates (PMID 11976110).
  forward direction; rate law Michaelis-Menten; recombinant; pH 8, 30 °C; Km(N-(gamma-L-Glutamyl)-L-alaninol) 0.065 M, Vmax 2.5e-05 mol s^-1 g^-1, concentration(N-(gamma-L-Glutamyl)-L-alaninol) 0.01 to 0.1 M

Reaction: H2O + N-(gamma-L-Glutamyl)-L-alaninol <-> L-Glutamate + L-Alaninol (SABIO-RK)